A KEGG ortholog group

Pathways:
ABC transporters (map02010)

Functional classification:
KEGG Orthology (KO) > Brite Hierarchies > Protein families: signaling and cellular processes > Transporters
Transporters > ABC transporters, prokaryotic type > Mineral and organic ion transporters > Putrescine transporter

This ortholog is putrescine transport system permease protein.
KEGG ortholog K11074
Symbol: potI, spuH

Genes in model organisms:
Escherichia coli K-12 MG1655: potI
Pseudomonas aeruginosa PAO1: spuH

Cross-references:
COG: COG1177
TC: 3.A.1.11.2

References:
Pistocchi R et al. Characteristics of the operon for a putrescine transport system that maps at 19 minutes on the Escherichia coli chromosome. J Biol Chem 268:146-52 (1993) PMID:8416922
